LIG4 (Homo sapiens): relations recorded in Comparative Toxicogenomics Database
Gene-to-gene relations here were derived automatically, often by joining two papers through a shared chemical. They need not mean that one gene acts on the other.

LIG4 changes the state of BID [PMID 18508926]; CASP3 [PMID 18508926]; PTK2 [PMID 18508926].
LIG4 has its expression controlled by NOG [PMID 27188386]; TP53 [PMID 32905825].
LIG4 is affected by (-)-quinic acid [PMID 21751221]; 1-nitropyrene [PMID 19041380]; Arsenic [PMID 21332098]; Delta(9)-tetrahydrocannabinol [PMID 18454173]; Gold [PMID 28433809]; N(alpha)-methyl-L-tryptophan [PMID 31054353]; Nicotine [PMID 16949557]; Resveratrol [PMID 23557933]; acrolein [PMID 32699268, 32845096]; aflatoxin B1 [PMID 27153756]; aflatoxin M1 [PMID 30928695]; alpha-pinene [PMID 32699268]; benzo[a]pyrene [PMID 27901495]; biphenyl-4-amine [PMID 32905825]; bortezomib [PMID 20977926]; clorgyline [PMID 19691856]; coumestrol [PMID 19167446]; crocidolite asbestos [PMID 18687144]; curcumin [PMID 21332098]; cyclosporin A [PMID 25562108]; cylindrospermopsin [PMID 23726867]; dorsomorphin [PMID 27188386]; doxorubicin [PMID 29803840]; fenfluramine [PMID 22140631]; fonofos [PMID 22847954].
LIG4 is affected by gallic acid [PMID 34408198]; hydrogen peroxide [PMID 21751221]; methylmercury chloride [PMID 28001369]; nickel dichloride [PMID 28472268]; ozone [PMID 32699268, 32845096]; parathion [PMID 22847954]; perfluorooctane-1-sulfonic acid [PMID 27153767]; phenylmercury acetate [PMID 26272509, 27188386]; poly(ethylene imine) [PMID 28433809]; succimer [PMID 26378955]; terbufos [PMID 22847954]; trichostatin A [PMID 24935251]; urethane [PMID 28818685]; valproic acid [PMID 19101580, 23179753, 24935251, 25979313]; volatile organic compound [PMID 32699268].